Target family: IL-17 receptor family
Class: catalytic receptor

Members:
Interleukin-17 receptor, subunit Interleukin 17 receptor A|interleukin 17 receptor C
Interleukin-25 receptor, subunit Interleukin 17 receptor B|Interleukin 17 receptor A
Interleukin-17C receptor, subunit Interleukin 17 receptor E|Interleukin 17 receptor A
Interleukin 17 receptor A: IL17RA (interleukin 17 receptor A)
Interleukin 17 receptor B: IL17RB (interleukin 17 receptor B)
interleukin 17 receptor C: IL17RC (interleukin 17 receptor C)
Interleukin-17 receptor D: IL17RD (interleukin 17 receptor D)
Interleukin 17 receptor E: IL17RE (interleukin 17 receptor E)